One subsystem of OptFlux repository model iCY1106, a genome-scale metabolic model of an organism that the file does not name: 1 reaction and 1 gene.

- H+ + NADPH + dTDP-4-dehydro-6-deoxy-L-mannose => NADP+ + dTDP-6-deoxy-beta-L-mannose in the cytoplasm. dTDP-4-dehydrorhamnose reductase (EC 1.1.1.133), encoded by MA-213-353.

Subsystem: Biosynthesis of other secondary metabolites:Streptomycin biosynthesis